IL4-mediated signaling events (part 2 of 2)
Source: NCI Pathway Interaction Database, through Pathway Commons. Organism: Homo sapiens.
Pathway Commons derived these pairs by rule from the database's reactions. Any PMIDs belong to those reactions, and may not test the pair.

Network:
PIK3R1 changes the state of ABI1 [PMID 1372019, 1374684, 1381348, 1652056, 2466336, 2833705 and 169 more]; ABI2, WASF1 [PMID 1372019, 1374684, 1381348, 1652056, 2466336, 2833705 and 157 more]; ADAP1 [PMID 1652056, 7982920, 8052307, 8744948, 9029085, 9307042 and 26 more]; AKT1 [PMID 1372019, 1374684, 1381348, 1652056, 2466336, 2833705 and 1447 more]; AKT2 [PMID 1372019, 1374684, 1381348, 1652056, 2466336, 2833705 and 157 more]; AKT3 [PMID 1372019, 1374684, 1381348, 1652056, 2466336, 2833705 and 150 more]; APC, ARHGEF4 [PMID 1652056, 7982920, 8052307, 8744948, 9029085, 9307042 and 26 more]; ARAP3 [PMID 1652056, 7982920, 8052307, 8744948, 9029085, 9307042 and 26 more]; ARF6 [PMID 1652056, 7982920, 8052307, 8744948, 9029085, 9307042 and 40 more]; BRK1, CYFIP2, NCKAP1, WASF2 [PMID 1372019, 1374684, 1381348, 1652056, 2466336, 2833705 and 165 more]; BTK [PMID 1372019, 1374684, 1381348, 1652056, 2466336, 2833705 and 169 more]; CYTH1 [PMID 1652056, 7982920, 8052307, 8744948, 9029085, 9072969 and 27 more]; CYTH2 [PMID 1652056, 7982920, 8052307, 8744948, 9029085, 9072969 and 29 more]; CYTH3 [PMID 1652056, 7982920, 8052307, 8744948, 9029085, 9072969 and 30 more]; DOK1 [PMID 1652056, 7982920, 8052307, 8744948, 9029085, 9307042 and 27 more]; EPS8 [PMID 1652056, 7982920, 8052307, 8744948, 9029085, 9307042 and 31 more]; GAB1 [PMID 1372019, 1374684, 1381348, 1652056, 2466336, 2833705 and 153 more]; GSN, PIK3CA [PMID 1652056, 7982920, 8052307, 8744948, 9029085, 9307042 and 25 more]; HRAS [PMID 1549362, 1652056, 2116237, 2121370, 2833817, 7637787 and 57 more]; ITK [PMID 1372019, 1374684, 1381348, 1652056, 2466336, 2833705 and 153 more]; MTOR [PMID 1652056, 7982920, 8052307, 8744948, 9029085, 9307042 and 29 more]; PDPK1 [PMID 1372019, 1374684, 1381348, 1652056, 2466336, 2833705 and 153 more]; RAC1 [PMID 1372019, 1374684, 1381348, 1652056, 2466336, 2833705 and 351 more]; SGK1 [PMID 1652056, 7982920, 8052307, 8744948, 9029085, 9307042 and 27 more]; SOS1 [PMID 1372019, 1374684, 1381348, 1652056, 2466336, 2833705 and 173 more]; VAV2 [PMID 1372019, 1374684, 1381348, 1652056, 2466336, 2833705 and 162 more].
RAC1 changes the state of AKT1 [PMID 1374684, 1381348, 2466336, 2833705, 7543144, 7624799 and 134 more].
SHC1 changes the state of ABI1 [PMID 1374684, 1381348, 1652056, 2466336, 2833705, 7543144 and 163 more]; ABI2, WASF1 [PMID 1374684, 1381348, 1652056, 2466336, 2833705, 7543144 and 151 more]; ADAP1 [PMID 1652056, 7982920, 8052307, 9029085, 9307042, 9593664 and 24 more]; AKT1 [PMID 1374684, 1381348, 1652056, 2466336, 2833705, 7543144 and 184 more]; AKT2 [PMID 1374684, 1381348, 1652056, 2466336, 2833705, 7543144 and 149 more]; AKT3 [PMID 1374684, 1381348, 1652056, 2466336, 2833705, 7543144 and 144 more]; APC, ARHGEF4 [PMID 1652056, 7982920, 8052307, 9029085, 9307042, 9593664 and 24 more]; ARAP3 [PMID 1652056, 7982920, 8052307, 9029085, 9307042, 9593664 and 24 more]; ARF6 [PMID 1652056, 7982920, 8052307, 9029085, 9307042, 9593664 and 27 more]; BRK1, CYFIP2, NCKAP1, WASF2 [PMID 1374684, 1381348, 1652056, 2466336, 2833705, 7543144 and 159 more]; BTK [PMID 1374684, 1381348, 1652056, 2466336, 2833705, 7518558 and 157 more]; CYTH1 [PMID 1652056, 7982920, 8052307, 9029085, 9072969, 9307042 and 25 more]; CYTH2 [PMID 1652056, 7982920, 8052307, 9029085, 9072969, 9307042 and 27 more]; CYTH3 [PMID 1652056, 7982920, 8052307, 9029085, 9072969, 9307042 and 28 more]; DOK1 [PMID 1652056, 7982920, 8052307, 9029085, 9307042, 9593664 and 26 more]; EPS8 [PMID 1652056, 7982920, 8052307, 9029085, 9307042, 9593664 and 29 more]; GAB1 [PMID 1374684, 1381348, 1652056, 2466336, 2833705, 7543144 and 147 more]; GSN [PMID 1652056, 7982920, 8052307, 8744948, 9029085, 9307042 and 24 more]; HRAS [PMID 1371879, 1377053, 1379346, 1460037, 1532814, 1549362 and 245 more]; ITK [PMID 1652056, 7518558, 7982920, 8052307, 8629002, 8630736 and 29 more]; MTOR [PMID 1614535, 1652056, 7982920, 8052307, 9029085, 9307042 and 30 more]; PDPK1 [PMID 1374684, 1381348, 1652056, 2466336, 2833705, 7543144 and 146 more]; PIK3CA [PMID 1375946, 1381348, 1652056, 1718989, 7499247, 7508938 and 67 more]; RAC1 [PMID 1374684, 1381348, 1652056, 2466336, 2833705, 7543144 and 210 more]; SGK1 [PMID 1652056, 7982920, 8052307, 9029085, 9307042, 9593664 and 25 more]; SOS1 [PMID 1374684, 1381348, 1652056, 2466336, 2833705, 7543144 and 155 more]; VAV2 [PMID 1374684, 1381348, 1652056, 2466336, 2833705, 7543144 and 145 more].
SOCS1 changes the state of IL13RA1 [PMID 7721786, 8609418, 8992992, 9013879, 10201892, 10950967]; IL2RG [PMID 1545122, 1618313, 1631559, 1940342, 1948049, 2047859 and 29 more]; IL4 [PMID 1948049, 7721786, 7822337, 7973658, 8134361, 8458387 and 10 more]; JAK1 [PMID 1545122, 1618313, 1631559, 1940342, 1948049, 2047859 and 46 more]; JAK2 [PMID 7521688, 7721786, 8609418, 8631301, 8977235, 8992992 and 10 more]; JAK3 [PMID 1545122, 1618313, 1631559, 1940342, 1948049, 2047859 and 31 more].
SOCS5 changes the state of IL2RG, IL4 [PMID 1948049, 7822337, 7973658, 8134361, 8458387, 8624802 and 6 more].
SOS1 changes the state of ABI1, BRK1, CYFIP2, NCKAP1, WASF2 [PMID 1374684, 1381348, 1652056, 2466336, 2833705, 7543144 and 159 more]; ABI2, WASF1 [PMID 1374684, 1381348, 1652056, 2466336, 2833705, 7543144 and 151 more]; ADAP1 [PMID 1652056, 7982920, 8052307, 9029085, 9307042, 9593664 and 24 more]; AKT1 [PMID 1374684, 1381348, 1652056, 2466336, 2833705, 7543144 and 193 more]; AKT2 [PMID 1374684, 1381348, 1652056, 2466336, 2833705, 7543144 and 149 more]; AKT3 [PMID 1374684, 1381348, 1652056, 2466336, 2833705, 7543144 and 144 more]; APC, ARHGEF4 [PMID 1652056, 7982920, 8052307, 9029085, 9307042, 9593664 and 24 more]; ARAP3 [PMID 1652056, 7982920, 8052307, 9029085, 9307042, 9593664 and 24 more]; ARF6 [PMID 1652056, 7982920, 8052307, 9029085, 9307042, 9593664 and 27 more]; BTK [PMID 1374684, 1381348, 1652056, 2466336, 2833705, 7518558 and 152 more]; CYTH1 [PMID 1652056, 7982920, 8052307, 9029085, 9072969, 9307042 and 25 more]; CYTH2 [PMID 1652056, 7982920, 8052307, 9029085, 9072969, 9307042 and 27 more]; CYTH3 [PMID 1652056, 7982920, 8052307, 9029085, 9072969, 9307042 and 28 more]; DOK1 [PMID 1652056, 7982920, 8052307, 9029085, 9307042, 9593664 and 26 more]; GAB1 [PMID 1374684, 1381348, 1652056, 2466336, 2833705, 7543144 and 147 more]; GSN [PMID 1652056, 7982920, 8052307, 8744948, 9029085, 9307042 and 24 more]; HRAS [PMID 1371879, 1377053, 1379346, 1460037, 1532814, 1549362 and 261 more]; ITK [PMID 1652056, 7518558, 7982920, 8052307, 8629002, 8630736 and 29 more]; MTOR [PMID 1614535, 1652056, 7982920, 8052307, 9029085, 9307042 and 30 more]; PDPK1 [PMID 1374684, 1381348, 1652056, 2466336, 2833705, 7543144 and 146 more]; PIK3CA [PMID 1375946, 1381348, 1652056, 1718989, 7499247, 7513258 and 55 more]; RAC1 [PMID 1374684, 1381348, 1652056, 2466336, 2833705, 7479768 and 369 more]; SGK1 [PMID 1652056, 7982920, 8052307, 9029085, 9307042, 9593664 and 25 more]; VAV2 [PMID 1374684, 1381348, 1652056, 2466336, 2833705, 7543144 and 145 more].
Each of CBL, FES, IRS1, IRS2 controls phosphorylation of PIK3R1 [PMID 7499365, 7675087, 8916957, 9065461, 9414268, 11160325 and 2 more].
Each of GRB2, SOS1 controls phosphorylation of AKT1 [PMID 8524413, 8617294, 8978681, 9065430, 9108028, 9109420 and 22 more].
IL13RA1 controls phosphorylation of STAT6 [PMID 7544011, 7760829, 8085155, 8602264, 8609418, 9852037 and 3 more].
IL2RG controls phosphorylation of AKT1 [PMID 8524413, 8617294, 8978681, 9065430, 9108028, 9109420 and 12 more]; CBL [PMID 9414268, 10657627]; MAPK14 [PMID 7592586, 7693711, 7839144, 7914033, 7997261, 8622669 and 34 more]; PIK3R1 [PMID 7499365, 7675087, 8916957, 9065461, 9414268, 10421845 and 3 more]; STAT5A, STAT5B [PMID 7479881, 7543676, 7568001, 7719937, 7719938, 7777534 and 10 more]; STAT6 [PMID 7544011, 7760829, 8085155, 8602264, 8609418, 9852037 and 4 more].
Each of IL4, IL4R controls phosphorylation of CBL [PMID 9414268, 10657627]; MAPK14 [PMID 7592586, 7693711, 7839144, 7914033, 7997261, 8622669 and 17 more]; PIK3R1 [PMID 7499365, 7675087, 8916957, 9065461, 9414268, 11160325 and 2 more]; STAT5A, STAT5B [PMID 7479881, 7543676, 7568001, 7719937, 7719938, 7777534 and 10 more]; STAT6 [PMID 7544011, 7760829, 8085155, 8602264, 8609418, 9852037 and 4 more].
JAK1 controls phosphorylation of AKT1 [PMID 8524413, 8617294, 8978681, 9065430, 9108028, 9109420 and 14 more]; CBL [PMID 9414268, 10657627]; MAPK14 [PMID 7592586, 7693711, 7839144, 7914033, 7997261, 8622669 and 34 more]; PIK3R1 [PMID 7499365, 7675087, 8916957, 9065461, 9414268, 11160325 and 2 more]; STAT5A [PMID 7479881, 7489741, 7543676, 7568001, 7719937, 7719938 and 147 more]; STAT5B [PMID 7479881, 7489741, 7543676, 7568001, 7719937, 7719938 and 18 more]; STAT6 [PMID 7544011, 7760829, 8085155, 8602264, 8609418, 9045682 and 12 more].
JAK2 controls phosphorylation of CBL [PMID 7537740, 9414268, 10657627]; PIK3R1 [PMID 7499365, 7675087, 8916957, 9065461, 9414268, 11160325 and 3 more]; STAT6 [PMID 7544011, 7760829, 8085155, 8602264, 8609418, 9153303 and 5 more].
JAK3 controls phosphorylation of AKT1 [PMID 8524413, 8617294, 8978681, 9065430, 9108028, 9109420 and 14 more]; CBL [PMID 9414268, 10657627]; MAPK14 [PMID 7592586, 7693711, 7839144, 7914033, 7997261, 8622669 and 34 more]; PIK3R1 [PMID 7499365, 7662955, 7675087, 8916957, 9065461, 9414268 and 5 more]; STAT5A [PMID 7479881, 7543676, 7568001, 7719937, 7719938, 7777534 and 146 more]; STAT5B [PMID 7479881, 7543676, 7568001, 7719937, 7719938, 7777534 and 15 more]; STAT6 [PMID 7544011, 7760829, 8085155, 8602264, 8609418, 9153303 and 8 more].
PDPK1 controls phosphorylation of AKT1 [PMID 7637810, 8524413, 8617294, 8978681, 9065430, 9094314 and 1399 more].
PIK3CA controls phosphorylation of AKT1 [PMID 8524413, 8617294, 8978681, 9065430, 9108028, 9109420 and 540 more].
PIK3R1 controls phosphorylation of AKT1 [PMID 8524413, 8617294, 8978681, 9065430, 9108028, 9109420 and 1285 more].
PTPN6 controls phosphorylation of PIK3R1 [PMID 7499365, 7675087, 8916957, 9065461, 9414268, 11160325 and 2 more]; STAT6 [PMID 7544011, 7760829, 8085155, 8602264, 8609418, 9852037 and 4 more].
Each of RAC1, SHC1 controls phosphorylation of AKT1 [PMID 8524413, 8617294, 8978681, 9065430, 9108028, 9109420 and 12 more].
SOCS1 controls phosphorylation of IL4R [PMID 1948049, 7721786, 7822337, 7973658, 8134361, 8458387 and 10 more]; JAK1 [PMID 1545122, 1618313, 1631559, 1940342, 1948049, 2047859 and 38 more]; JAK2 [PMID 7721786, 8609418, 8992992, 9013879, 10201892, 10950967]; JAK3 [PMID 1545122, 1618313, 1631559, 1940342, 1948049, 2047859 and 29 more]; STAT5A, STAT5B [PMID 7479881, 7521688, 7543676, 7568001, 7719937, 7719938 and 16 more].
SOCS3 controls phosphorylation of STAT5A, STAT5B [PMID 7479881, 7521688, 7543676, 7568001, 7719937, 7719938 and 16 more].
SOCS5 controls phosphorylation of IL4R, JAK1, JAK3 [PMID 1948049, 7822337, 7973658, 8134361, 8458387, 8624802 and 6 more].
Each of GRB2, RAC1, SHC1, SOS1 controls transport of AKT1 [PMID 8524413, 8617294, 8978681, 9065430, 9108028, 9109420 and 12 more].
IL2RG controls transport of AKT1 [PMID 8524413, 8617294, 8978681, 9065430, 9108028, 9109420 and 12 more]; STAT5A, STAT5B [PMID 7479881, 7543676, 7568001, 7719937, 7719938, 7777534 and 10 more].
Each of IL4, IL4R, SOCS1, SOCS3 controls transport of STAT5A, STAT5B [PMID 7479881, 7543676, 7568001, 7719937, 7719938, 7777534 and 10 more].
Each of JAK1, JAK3 controls transport of AKT1 [PMID 8524413, 8617294, 8978681, 9065430, 9108028, 9109420 and 12 more]; STAT5A, STAT5B [PMID 7479881, 7543676, 7568001, 7719937, 7719938, 7777534 and 11 more].
MTOR controls transport of RPS6KB1 [PMID 11160325].
PDPK1 controls transport of AKT1 [PMID 8524413, 8617294, 8978681, 9065430, 9094314, 9108028 and 28 more].
PIK3CA controls transport of AKT1 [PMID 8524413, 8617294, 8978681, 9065430, 9108028, 9109420 and 15 more].
PIK3R1 controls transport of AKT1 [PMID 8524413, 8617294, 8978681, 9065430, 9108028, 9109420 and 14 more].
BCL6 controls expression of FCER2 [PMID 7694370, 8602263, 8624803, 10601358, 11801631, 16537510]; IGHE [PMID 1997653, 7705411, 7807002, 8258319, 8602263, 8602264 and 3 more].
Each of CD40LG, IL2RG, IL4, IL4R, JAK1, JAK3 controls expression of IRF4 [PMID 10601358].
CEBPB controls expression of ARG1 [PMID 11160269, 15187136]; IGHE [PMID 1997653, 7705411, 7807002, 8258319, 8602263, 8602264 and 4 more]; IGHG1 [PMID 1997653, 7694370, 8089482, 8258319, 8602263].
Each of EGR2, IRF4, PARP14 controls expression of FCER2 [PMID 7694370, 8602263, 8624803, 10601358, 11801631, 16537510].
ETS1 controls expression of SOCS1 [PMID 14634100, 15199062].
GTF3A controls expression of COL1A1 [PMID 14603527].
HMGA1 controls expression of IGHE [PMID 1997653, 7705411, 7807002, 8258319, 8602263, 8602264 and 3 more].
MAPK14 controls expression of SOCS3 [PMID 11727828, 15728454].
Each of MYB, MYBL1 controls expression of IGHE [PMID 1997653, 7807002, 8258319, 8602263, 8602264, 8624821 and 1 more].
SPI1 controls expression of ARG1 [PMID 11160269, 15187136].
STAT6 controls expression of AICDA [PMID 14978013]; ALOX15 [PMID 10657944]; ARG1 [PMID 11160269, 15187136]; BCL2L1 [PMID 12023955]; CCL11 [PMID 10369418, 10510379, 10586089, 11839568, 16540365, 17541284]; CCL17 [PMID 16810739]; CCL26 [PMID 11544308]; CD74 [PMID 3144043, 8602263, 8602264, 8624821]; COL1A1, COL1A2 [PMID 14603527]; EGR2 [PMID 11801631]; FCER2 [PMID 7694370, 8602263, 8624803, 9736340, 10586089, 10601358 and 8 more]; IGHE [PMID 1997653, 7705411, 7807002, 8258319, 8602263, 8602264 and 9 more]; IGHG1 [PMID 1997653, 7694370, 8089482, 8258319, 8602263, 10369418 and 4 more]; IGHG3 [PMID 10228008]; IL10 [PMID 8602263, 8602264]; IL13RA2 [PMID 12776189]; IL4R [PMID 8602263, 8624821, 8810328, 9736340, 10586089, 11572871 and 5 more]; IL4 [PMID 8602263, 8602264, 8624821, 10072514]; IL5 [PMID 8602263, 8602264, 8624821]; ITGB3 [PMID 11241672]; LTA [PMID 9541585]; OPRM1 [PMID 8602263, 9736340, 10586089, 11572871, 11839568, 14634100 and 4 more]; PIGR [PMID 11034397]; RETNLB [PMID 12574343]; SELP [PMID 10364072]; SOCS1 [PMID 11839568, 14634100, 15199062, 16540365]; TFF3 [PMID 15004182]; THY1 [PMID 8602264].
Each of GAB1, SOS1 catalyses a step that precedes the step catalysed by INPP5D [PMID 1374684, 1381348, 1652056, 2466336, 2833705, 7543144 and 164 more]; JAK2, SHC1 [PMID 1652056, 7556092, 7982920, 8052307, 8643691, 9029085 and 34 more].
GRB2 catalyses a step that precedes the step catalysed by INPP5D [PMID 1372019, 1374684, 1381348, 1652056, 2466336, 2833705 and 169 more]; JAK2, SHC1 [PMID 1652056, 7556092, 7982920, 8052307, 8643691, 9029085 and 34 more].
Each of HRAS, IL2RG, JAK1, JAK3 catalyses a step that precedes the step catalysed by INPP5D, JAK2, SHC1 [PMID 1652056, 7556092, 7982920, 8052307, 8643691, 9029085 and 34 more].
PIK3CA catalyses a step that precedes the step catalysed by INPP5D [PMID 1374684, 1381348, 1652056, 2174051, 2466336, 2833705 and 171 more]; JAK2, SHC1 [PMID 1652056, 7556092, 7982920, 8052307, 8643691, 8744948 and 36 more].
PIK3R1 catalyses a step that precedes the step catalysed by INPP5D [PMID 1372019, 1374684, 1381348, 1652056, 2174051, 2466336 and 176 more]; JAK2, SHC1 [PMID 1652056, 7556092, 7982920, 8052307, 8643691, 8744948 and 36 more].
SHC1 catalyses a step that precedes the step catalysed by INPP5D [PMID 1374684, 1381348, 1652056, 2466336, 2833705, 7543144 and 164 more].
Found in complexes with one another: GRB2, IL2RG, IL4, IL4R, INPP5D, JAK1, JAK3, SHC1 [PMID 7556090, 8112292, 8266078, 9716598, 11377828, 12039028 and 10 more].
Found in complexes with one another: FES, IL2RG, IL4, IL4R, IRS2, JAK1, JAK3 [PMID 12704343].
Found in complexes with one another: DOK2, IL2RG, IL4, IL4R, JAK1, JAK3.
Found in complexes with one another: IL2RG, IL4, IL4R, IRS1, JAK1, JAK3 [PMID 12704343].
Found in complexes with one another: IL2RG, IL4, IL4R, JAK1, JAK3, PTPN6.
Found in complexes with one another: IL13RA1, IL4, IL4R, JAK1, JAK2 [PMID 10857556, 12039028, 12040185, 12704343, 12773095, 14564341 and 3 more].
Found in complexes with one another: ETS1, STAT6.
Found in complexes with one another: PARP14, STAT6.
Found in complexes with one another: BCL6, IRF4.
Found in complexes with one another: PIK3CA, PIK3R1 [PMID 10372961, 10508235, 11114738, 13678960, 14681455, 15689573 and 7 more].